MNXR142787: DM ptal

Reaction: Pentanal [side 1] = Pentanal [side 2]
Mass and charge balanced. Transport between compartments.
Compounds:
- Pentanal (MNXM730614; biggM:ptal)

The same reaction in each source database:
- BiGG DM_ptal_c (DM ptal): Pentanal [model boundary] = Pentanal [cytosol]
